Curated chemical-gene interactions, Comparative Toxicogenomics Database
Organism: Macaca mulatta

The compound results in increased expression of protein:
- CYP17A1 (PMID 15666819)

Interactions in context:
- AGT protein inhibits the reaction [the compound results in increased expression of CYP17A1 protein] (PMID 15666819)
- Tetradecanoylphorbol Acetate inhibits the reaction [the compound results in increased expression of CYP17A1 protein] (PMID 15666819)

Compound: Colforsin (MeSH D005576)
